Regulon: HisR regulon
Species: Stenotrophomonas maltophilia K279a
Database: RegPrecise 3
Biological process: Histidine biosynthesis
Effector: Histidine
Regulator family: TrpR
Regulator locus tag: Smlt2161
Regulog: HisR - Xanthomonadales
Regulator type: Transcription factor
Regulation mode: repressor
Size: 9 genes in 2 operons
Method: comparative genomics reconstruction; positions are relative to the first gene's start codon

Regulated operons:
- hisR. Site: TGTACTAACGCGCTATTACA at -23 (score 7.2). Genes: hisR (Smlt2161): Predicted histidine repressor, TrpR family.
- hisG-hisD-hisC-hisB-hisH-hisA-hisF-hisIE. Site: TGTACTAACGCGCTATTACA at -384 (score 7.2). Genes: hisG (Smlt2162): ATP phosphoribosyltransferase (EC 2.4.2.17); hisD (Smlt2163): Histidinol dehydrogenase (EC 1.1.1.23); hisC (Smlt2164): Histidinol-phosphate aminotransferase (EC 2.6.1.9); hisB (Smlt2165): Histidinol-phosphatase (EC 3.1.3.15) / Imidazoleglycerol-phosphate dehydratase (EC 4.2.1.19); hisH (Smlt2166): Imidazole glycerol phosphate synthase amidotransferase subunit (EC 2.4.2.-); hisA (Smlt2167): Phosphoribosylformimino-5-aminoimidazole carboxamide ribotide isomerase (EC 5.3.1.16); hisF (Smlt2168): Imidazole glycerol phosphate synthase cyclase subunit (EC 4.1.3.-); hisIE (Smlt2169): Phosphoribosyl-AMP cyclohydrolase (EC 3.5.4.19) / Phosphoribosyl-ATP pyrophosphatase (EC 3.6.1.31).
